TNFSF4 (tumor necrosis factor (ligand) superfamily, member 4)
Signalling relations curated in SPIKE. Organism: Homo sapiens.

- Interacts with: TRAF2 (IP) [PMID 16713569]